Adenine in U6 snRNA
KEGG compound C21798
Also called: Adenine(43) in U6 snRNA

Properties:
Formula: C10H14N5O7P(C5H8O6PR)n(C5H8O6PR)n

Reactions:
S-Adenosyl-L-methionine + Adenine in U6 snRNA <=> S-Adenosyl-L-homocysteine + N6-Methyladenine in U6 snRNA (R11953, EC 2.1.1.346)

Comment:
Generic compound in reaction hierarchy

Cross-references:
PubChem: 363669729
